1-Acyl-sn-glycero-3-phosphoglycerol octadec-11-enoyl (cpd15324) in ModelSEED biochemistry

formula C24H46O9P, charge -1, mass 509.0

BiGG 1agpg181

Formed in:
- H2O + Phosphatidylglycerol dioctadec-11-enoyl <=> H+ + octadecenoate + 1-Acyl-sn-glycero-3-phosphoglycerol octadec-11-enoyl (rxn09164, EC 3.1.1.4)
Consumed in:
- H2O + 1-Acyl-sn-glycero-3-phosphoglycerol octadec-11-enoyl <=> H+ + Glycerophosphoglycerol + octadecenoate (rxn08816, EC 3.1.1.5)